Text mining of the figure suggests these Homo sapiens genes: MCM3, MCM5, MCM4, MCM7, MCM6, MCM2, FANCM, FANCI, FANCD2, SLX4

Caption: Models of replication-coupled ICL repair. In replicating cells, ICLs are efficiently repaired by cooperative action of FA pathway proteins and the proteins involved in the NER, TLS, and HR pathways. Other than the classical ICL repair model of single fork convergence, there are different proposed mechanisms by which crosslinks can be repaired in a replication-dependent manner, enabling forks stalled at ICLs to resume DNA synthesis. (A) Dual fork convergence model. Crosslink repair is triggered when two replication forks converge at an ICL. The leading strands of two converging forks initially stall at ~20 nucleotides away from the lesion due to the steric hindrance imposed by the CMG complex (Cdc45/MCM2-7/GINS). Ubiquitin signaling promotes chromatin unloading of the CMG complex, which allows one of the leading strands on either side of the ICL to approach to within one nucleotide of the lesion. The FA pathway is simultaneously activated through the monoubiquitination of the FANCI‒FANCD2 complex. Ubiquitylated FANCI‒FANCD2 in turn promotes recruitment of SLX4 (FANCP), which acts as a molecular scaffold to recruit structure-specific endonucleases SLX1, XPF (FANCQ)-ERCC1, and MUS81 at the ICL site. Nucleolytic incision and subsequent unhooking of the ICL by the coordinated actions of these enzymes creates a DSB in one sister chromatid. FAN1, another endonuclease, is also implicated in the incision step. TLS polymerases, Pol ζ and REV1 subsequently extend the leading strand past the unhooked ICL and generate an intact DNA template suitable for HR repair. The DSB is finally repaired by HR and the unhooked ICL is removed by NER process. (B) Replication traverse model. In living cells, the majority (~60%) of replication forks encountering ICLs bypass the lesions without unhooking them in a manner dependent on the translocase activity of FANCM/MHF complex. The “X-shaped” DNA structures generated through the traverse process are subsequently processed by endonucleases followed by lesion bypass and post-replication repair as in dual fork convergence model. (C) Replication fork reversal at ICL. Following CMG complex unloading, one of the two converging forks undergoes reversal. The opposite fork is subsequently incised by the endonucleases leading to ICL unhooking. The lesion is then bypassed by the action of TLS polymerases and DSB intermediate generated during the incision process is finally repaired by HR. ICL: Interstrand cross-link; FA: Fanconi anemia; NER: Nucleotide excision repair; TLS: Translesion; HR: Homologous recombination.
Paper: Holding All the Cards—How Fanconi Anemia Proteins Deal with Replication Stress and Preserve Genomic Stability. Arindam Datta, et al. Genes (Basel). 2019 Feb;10(2):170. PMC6409899, Figure 1
Pathway figure: Models of replication-coupled ICL repair
